Pathway figure: HDL on DOX-induced cytotoxicity of cardiomyocytes
Paper: High Density Lipoprotein and Its Precursor Protein Apolipoprotein A1 as Potential Therapeutics to Prevent Anthracycline Associated Cardiotoxicity. George E. G. Kluck, et al. Front Cardiovasc Med. 2020;7:65. PMC7198830, F3

Caption: Effects of HDL on DOX-induced cytotoxicity of cardiomyocytes. HDL binds to SR-B1 leading to activation of the PI3K/Akt pathway (). In addition, HDL is able to activate ERK1/2-JAK-STAT3 signaling via a pathway involving HDL mediated delivery of the bioactive lipid, S1P acting via the S1P2 receptor (). Together these pathways prevent DOX-induced apoptosis and atrophy.
